Relations of Homo sapiens SENP2 in Comparative Toxicogenomics Database, through Pathway Commons

SENP2 is affected by 2,3,7,8-tetrachlorodibenzodioxine [PMID 21570461, 22574217]; FR900359 [PMID 37730182]; Glyphosate [PMID 31295307]; Lactic Acid [PMID 30851411]; Resveratrol [PMID 23557933]; all-trans-retinoic acid [PMID 33167477]; alpha phellandrene [PMID 25075043]; benzo[a]pyrene [PMID 22316170, 27901495]; benzo[a]pyrene diol epoxide I [PMID 19150397]; bisphenol A [PMID 29275510]; carbamazepine [PMID 25979313]; formaldehyde [PMID 23649840]; methylmercury chloride [PMID 28001369]; paracetamol [PMID 22230336, 33387578]; trichostatin A [PMID 28542535]; valproic acid [PMID 23179753].